PABA -CoA (cpd23741) in ModelSEED biochemistry

formula C28H37N8O17P3S, charge -4, mass 886.0; SMILES CC(C)(COP(=O)([O-])OP(=O)([O-])OC[C@H]1O[C@@H](n2cnc3c(N)ncnc32)[C@H](O)[C@@H]1OP(=O)([O-])[O-])[C@@H](O)C(=O)NCCC(=O)NCCSC(=O)c1ccc(N)cc1; InChIKey ZWYJAROHSULCCL-TYHXJLICSA-J

Synonyms: 4-aminobenzoyl-CoA; 4-aminobenzoyl-coenzyme A; p-aminobenzoyl-CoA; p-aminobenzoyl-coenzyme A; PABA-CoA

MetaCyc CPD-13109

Formed in:
- ATP + CoA + ABEE <=> ADP + Phosphate + PABA -CoA (rxn22484)
- FR-008-III => PABA -CoA (rxn22485)
Consumed in:
- 28 NADPH + 47 H+ + 15 Malonyl-CoA + PABA -CoA => 16 H2O + 28 NADP + 20 CoA + 15 CO2 + candicinolide (rxn40496)